A compound

[Properties]
* Formula: C15H24
* Exact mass: 204.1878
* Mol weight: 204.35

[Reactions]
* trans,trans-Farnesyl diphosphate <=> this compound + Diphosphate (R10726, EC 4.2.3.80)

[Classification]
* Lipids > PR  Prenol lipids > PR01 Isoprenoids > PR0103 C15 isoprenoids (sesquiterpenes) > PR010349 Longipinane sesquiterpenoids

This compound is alpha-Longipinene.
KEGG compound C20804
Also called: (+)-alpha-Longipinene

[Cross-references]
* CAS: 5989-08-2
* PubChem: 254741271
* LIPIDMAPS: LMPR0103490001
